3-dehydroquinate dehydratase (gene AROQ, UniProt C4Z158, HMDBP12975); also called 3-dehydroquinase, Type II DHQase

Organism: Lachnospira eligens ATCC 27750
EC: 4.2.1.10
Specific function: Catalyzes a trans-dehydration via an enolate intermediate.
Domains: DHquinase_II (PF01220)

Associated metabolites
D-Erythrose

Pathways
Biosynthesis of amino acids (map01230); Biosynthesis of secondary metabolites (map01110); chorismate biosynthesis; Phenylalanine, tyrosine and tryptophan biosynthesis (map00400)

Gene Ontology
Biological process: cellular amino acid biosynthetic process; aromatic amino acid family biosynthetic process; chorismate biosynthetic process
Molecular function: 3-dehydroquinate dehydratase activity

References
PMID 19321416